# GRB2-LAT cells

Organism: Homo sapiens
Source: CORUM
Cell line: HEK293 cells
Purification: coimmunoprecipitation
Reference: PMID 16938345

The authors show that in the absence of a kinase, the association of LAT and Grb2 was not detected. Grb2 was co-precipitated with LAT, but not with LATF171F191, in the presence of Fyn, mLck(KA) or Syk kinases.

Subunits (2):
- GRB2 (growth factor receptor bound protein 2): Growth factor receptor-bound protein 2
- LAT (linker for activation of T cells): Linker for activation of T-cells family member 1

Synonyms: LAT-GRB2 complex, Fyn-mLck(KA) or Syk kinase activated
Functions: cell surface receptor protein tyrosine kinase signaling pathway; response to stimulus
